# L-asparagine oxygenase
KEGG ortholog K18058
Symbol: asnO
EC: 1.14.11.39

Functional classification:
* KEGG Orthology (KO) > Not Included in Pathway or Brite > Unclassified: metabolism > Enzymes with EC numbers
* Enzymes > 1. Oxidoreductases > 1.14  Acting on paired donors, with incorporation or reduction of molecular oxygen > 1.14.11  With 2-oxoglutarate as one donor, and incorporation of one atom of oxygen into each donor > 1.14.11.39  L-asparagine hydroxylase

Cross-references:
* COG: COG2175

References:
* Strieker M et al. Mechanistic and structural basis of stereospecific Cbeta-hydroxylation in calcium-dependent antibiotic, a daptomycin-type lipopeptide. ACS Chem Biol 2:187-96 (2007) doi:10.1021/cb700012y
